Transcriptional activtion by AP-1 transcription factor

Organism: Drosophila melanogaster
Source: Reactome R-DME-209425

Part of: Imd pathway; JNK signalling

Spatzle (SPZ) dimer binding leads to Toll (TL) receptor homodimerisation and activation.
References, PMID: 15199954

Steps in order:

Reaction 1: Phosphorylated AP-1, Phospho JRA:Phospho KAY dissociates from CKA
The phosphorylated AP-1 transcription factor, JRA:KAY dissociates from the scaffolding protein CKA.
Equation: Phospho BSK:CKA:Phospho JRA:Phospho KAY => Phospho BSK:CKA + Phospho JRA:Phospho KAY
Location: nucleoplasm
Where:
  Phospho BSK:CKA:Phospho JRA:Phospho KAY = complex of CKA, Phospho BSK, Phospho JRA:Phospho KAY
  Phospho BSK: with O-phospho-L-threonine at 181, O4'-phospho-L-tyrosine at 183
  Phospho JRA:Phospho KAY = complex of Phospho JRA, Phospho KAY
  Phospho JRA: with O-phospho-L-serine at 82, O-phospho-L-threonine at 92
  Phospho KAY: with O-phospho-L-threonine at 216, O-phospho-L-threonine at 220
  Phospho BSK:CKA = complex of CKA, Phospho BSK
References, PMID: 11865058
Follows, from another pathway: AP-1 transcription factor, JRA:KAY, is phosphorylated by phosphorylated BSK kinase (in Formation of the nuclear AP-1 transcription factor 'scaffolding complex')
Followed by: step 2

Reaction 2: Phosphorylated AP-1, Phospho JRA:Phospho KAY binds to a target gene and activates transcription
The phosphorylated AP-1 transcription factor binds to its target genes and activates transcription. One of its target genes encodes the phosphatase Puckered (PUC) which acts as a negative regulator of the pathway as part of a negative feedback loop.
In the eye, another transcriptional target, arising from the Frizzled (FZ):Dishevelled (DSH) complex activation in R3 cells, is for the Notch (N) receptor ligand Delta (DL). This will subsequently bind to its receptor N in the neighbouring R4 cell.
Equation: Phospho JRA:Phospho KAY => Phospho JRA:Phospho KAY
Location: nucleoplasm
References, PMID: 7816143, 10028968, 11865058, 10903185, 10572048

Participating genes (4): Cka, Jra, bsk, kay